Organism: Leptospira interrogans serogroup Icterohaemorrhagiae serovar Lai (strain 56601)

Sub-pathway: 5-phospho-alpha-D-ribose 1-diphosphate from D-ribose 5-phosphate (route I)
Step 1 of 1: Ribose-phosphate pyrophosphokinase, gene prs (LA_3822), UniProt Q8EZN0, EC 2.7.6.1
  D-ribose 5-phosphate + ATP = 5-phospho-alpha-D-ribose 1-diphosphate + AMP + H(+) [RHEA:15609]
  Cofactors: Mg(2+)
  Location: Cytoplasm
  Evidence for the pathway: by sequence model

Pathway: 5-phospho-alpha-D-ribose 1-diphosphate biosynthesis (metabolic intermediate biosynthesis) in Leptospira interrogans serogroup Icterohaemorrhagiae serovar Lai (strain 56601).
